Inositol phosphate metabolism in Acetobacter tropicalis
Subsystem of Ankrah2021 - Genome scale metabolic model of Drosophila gut microbe Acetobacter tropicalis (BioModels MODEL2002040004), a genome-scale metabolic model of Acetobacter tropicalis. It holds 3 reactions and 2 genes.

1. Myo-inositol 1-phosphatase (MI1PP), EC 3.1.3.25
   H2O + 1D-myo-Inositol 1-phosphate => myo-Inositol + Phosphate  (cytoplasm)
   Genes: AtDm6_1542 or AtDm6_2978

2. 1D-myo-Inositol 3-phosphate phosphohydrolase (MI3PP), EC 3.1.3.25
   H2O + 1D-myo-Inositol 3-phosphate => myo-Inositol + Phosphate  (cytoplasm)
   Genes: AtDm6_1542 or AtDm6_2978

3. 1D-myo-Inositol 4-phosphate phosphohydrolase (MI4PP), EC 3.1.3.25
   H2O + 1D-myo-Inositol 4-phosphate => myo-Inositol + Phosphate  (cytoplasm)
   Genes: AtDm6_1542 or AtDm6_2978

Genes: AtDm6_1542, AtDm6_2978